iECED1_1282: Oxidative Phosphorylation
Organism: Escherichia coli ED1a
47 reactions and 87 genes.

1. ATP synthase (four protons for one ATP) (periplasm), EC 3.6.3.14
   ADP [cytosol] + 4 H+ [periplasm] + Phosphate [cytosol] <-> ATP [cytosol] + H2O [cytosol] + 3 H+ [cytosol]
   Genes: ((atpF and atpE and atpB) and (atpC and atpD and atpG and atpA and atpH) and atpI) or ((atpF and atpE and atpB) and (atpC and atpD and atpG and atpA and atpH))

2. Gamma-butyrobetainyl-CoA: carnitine CoA transferase, EC 2.8.3.21
   Gamma-butyrobetainyl-CoA + L-Carnitine <-> L-Carnitinyl-CoA + Gamma-butyrobetaine  (cytosol)
   Genes: caiB

3. Carnitine-CoA racemase, EC 5.1.1
   L-Carnitinyl-CoA <-> D-carnitinyl-CoA  (cytosol)
   Genes: caiD

4. Crotonobetainyl-CoA: carnitine CoA transferase, EC 2.8.3.21
   L-Carnitine + Crotonobetainyl-CoA <-> L-Carnitinyl-CoA + Crotonobetaine  (cytosol)
   Genes: caiB

5. Carnityl-CoA dehydratse, EC 4.2.1.149
   L-Carnitinyl-CoA <-> Crotonobetainyl-CoA + H2O  (cytosol)
   Genes: caiD

6. Crotonobetaine-CoA Ligase
   ATP + CoA + Crotonobetaine -> ADP + Crotonobetainyl-CoA + Phosphate  (cytosol)
   Genes: caiC

7. Carnitine-CoA Ligase
   ATP + CoA + L-Carnitine -> ADP + L-Carnitinyl-CoA + Phosphate  (cytosol)
   Genes: caiC

8. D-Carnitine-CoA Ligase
   ATP + CoA + D-Carnitine -> ADP + D-carnitinyl-CoA + Phosphate  (cytosol)
   Genes: caiC

9. Cytochrome oxidase bd (ubiquinol-8: 2 protons) (periplasm)
   2 H+ [cytosol] + 0.5 O2 [cytosol] + Ubiquinol-8 [cytosol] -> H2O [cytosol] + 2 H+ [periplasm] + Ubiquinone-8 [cytosol]
   Genes: (appC and appB) or (cydA and cydB)

10. Cytochrome oxidase bo3 (ubiquinol-8: 4 protons) (periplasm)
   4 H+ [cytosol] + 0.5 O2 [cytosol] + Ubiquinol-8 [cytosol] -> H2O [cytosol] + 4 H+ [periplasm] + Ubiquinone-8 [cytosol]
   Genes: cyoD and cyoC and cyoB and cyoA

11. Formate dehydrogenase (quinone-8) (periplasm)
   Formate [periplasm] + 2 H+ [cytosol] + Ubiquinone-8 [cytosol] -> CO2 [periplasm] + H+ [periplasm] + Ubiquinol-8 [cytosol]
   Genes: (fdoI and fdnG) or (fdnG and fdnH and fdnI)

12. Glycerol-3-phosphate dehydrogenase (ubiquinone-8)
   Glycerol 3-phosphate + Ubiquinone-8 -> Dihydroxyacetone phosphate + Ubiquinol-8  (cytosol)
   Genes: (glpA and glpB and glpC) or glpD

13. Glucose dehydrogenase (ubiquinone-8 as acceptor) (periplasm)
   D-Glucose [periplasm] + H2O [periplasm] + Ubiquinone-8 [cytosol] -> D-Gluconate [periplasm] + H+ [periplasm] + Ubiquinol-8 [cytosol]
   Genes: gcd or yliI

14. Hydrogenase (ubiquinone-8: 2 protons) (periplasm)
   Hydrogen [cytosol] + 2 H+ [cytosol] + Ubiquinone-8 [cytosol] -> 2 H+ [periplasm] + Ubiquinol-8 [cytosol]
   Genes: (hyaA and hyaB and hyaC) or (hybC and hybB and hybA and hybO) or (hycG and hycF and hycE and hycD and hycC and hycB)

15. L-Lactate dehydrogenase (ubiquinone), EC 1.1.2.3
   L-Lactate + Ubiquinone-8 -> Pyruvate + Ubiquinol-8  (cytosol)
   Genes: lldD or (ykgE and ykgF and ykgG)

16. Pyruvate oxidase
   H2O + Pyruvate + Ubiquinone-8 -> Acetate + CO2 + Ubiquinol-8  (cytosol)
   Genes: poxB

17. D-lactate dehydrogenase
   D-Lactate + Ubiquinone-8 -> Pyruvate + Ubiquinol-8  (cytosol)
   Genes: dld

18. NADH dehydrogenase (ubiquinone-8 & 3 protons) (periplasm), EC 1.6.5.3
   4 H+ [cytosol] + NADH [cytosol] + Ubiquinone-8 [cytosol] -> 3 H+ [periplasm] + NAD+ [cytosol] + Ubiquinol-8 [cytosol]
   Genes: nuoN and nuoM and nuoL and nuoK and nuoJ and nuoI and nuoH and nuoG and nuoF and nuoE and nuoC and nuoB and nuoA

19. Nitrate reductase (Ubiquinol-8) (periplasm)
   2 H+ [cytosol] + Nitrate [cytosol] + Ubiquinol-8 [cytosol] -> H2O [cytosol] + 2 H+ [periplasm] + Nitrite [cytosol] + Ubiquinone-8 [cytosol]
   Genes: (narV and narW and narH and narG) or (narG and narH and narJ and narI)

20. Nitrite Reductase (NADH), EC 1.7.1.4, 1.7.1.15
   5 H+ + 3 NADH + Nitrite -> 2 H2O + 3 NAD+ + Ammonium  (cytosol)
   Genes: nirB and nirD

21. NADH dehydrogenase (ubiquinone-8 )
   H+ + NADH + Ubiquinone-8 -> NAD+ + Ubiquinol-8  (cytosol)
   Genes: ndh

22. NADPH Quinone Reductase (Ubiquinone-8)
   H+ + NADPH + Ubiquinone-8 -> NADP+ + Ubiquinol-8  (cytosol)
   Genes: mdaB

23. NAD transhydrogenase, EC 1.6.1.3, 1.6.1.2, 1.6.1.1
   NAD+ + NADPH -> NADH + NADP+  (cytosol)
   Genes: sthA or (pntB and pntA)

24. Polyphosphate kinase
   ATP + Diphosphate <-> ADP + Inorganic triphosphate  (cytosol)
   Genes: ppk

25. Polyphosphate kinase
   ATP + Phosphate <-> ADP + Diphosphate  (cytosol)
   Genes: ppk

26. Quinol monooxygenase (Ubiquinol-8)
   2 O2 + Ubiquinol-8 -> 2 H+ + 2 Superoxide anion + Ubiquinone-8  (cytosol)
   Genes: ygiN

27. Succinate dehydrogenase (irreversible)
   Ubiquinone-8 + Succinate -> Fumarate + Ubiquinol-8  (cytosol)
   Genes: sdhC and sdhD and sdhA and sdhB

28. NAD(P) transhydrogenase (periplasm), EC 1.6.1.1
   2 H+ [periplasm] + NADH [cytosol] + NADP+ [cytosol] -> 2 H+ [cytosol] + NAD+ [cytosol] + NADPH [cytosol]
   Genes: pntB and pntA

29. Thioredoxin reductase (NADPH), EC 1.8.1.9, 1.6.4.5
   H+ + NADPH + Oxidized thioredoxin -> NADP+ + Reduced thioredoxin  (cytosol)
   Genes: (trxA and trxB) or (trxB and trxC)

30. Cytochrome oxidase bd (menaquinol-8: 2 protons) (periplasm)
   2 H+ [cytosol] + Menaquinol 8 [cytosol] + 0.5 O2 [cytosol] -> H2O [cytosol] + 2 H+ [periplasm] + Menaquinone 8 [cytosol]
   Genes: appC and appB

31. Formate Dehydrogenase (menaquinone-8) (periplasm)
   Formate [periplasm] + 2 H+ [cytosol] + Menaquinone 8 [cytosol] -> CO2 [periplasm] + H+ [periplasm] + Menaquinol 8 [cytosol]
   Genes: (fdnG and fdnH and fdnI) or (fdoI and fdoH and fdnG)

32. Nitrate reductase (Menaquinol-8) (periplasm)
   2 H+ [cytosol] + Menaquinol 8 [cytosol] + Nitrate [cytosol] -> H2O [cytosol] + 2 H+ [periplasm] + Menaquinone 8 [cytosol] + Nitrite [cytosol]
   Genes: (narV and narW and narH and narG) or (narG and narH and narJ and narI)

33. Glycerol-3-phosphate dehydrogenase (menaquinone-8)
   Glycerol 3-phosphate + Menaquinone 8 -> Dihydroxyacetone phosphate + Menaquinol 8  (cytosol)
   Genes: glpA and glpB and glpC

34. Quinol monooxygenase (menaquinol 8)
   Menaquinol 8 + 2 O2 -> 2 H+ + Menaquinone 8 + 2 Superoxide anion  (cytosol)
   Genes: ygiN

35. Hydrogenase (menaquinone8: 2 protons) (periplasm)
   Hydrogen [cytosol] + 2 H+ [cytosol] + Menaquinone 8 [cytosol] -> 2 H+ [periplasm] + Menaquinol 8 [cytosol]
   Genes: (hyaA and hyaB and hyaC) or (hybC and hybB and hybA and hybO)

36. Trimethylamine N-oxide reductase (menaquinol 8) (periplasm)
   H+ [periplasm] + Menaquinol 8 [cytosol] + Trimethylamine N-oxide [periplasm] -> H2O [periplasm] + Menaquinone 8 [cytosol] + Trimethylamine [periplasm]
   Genes: torC and torA

37. L-Lactate dehydrogenase (menaquinone), EC 1.1.2.3
   L-Lactate + Menaquinone 8 -> Menaquinol 8 + Pyruvate  (cytosol)
   Genes: lldD or (ykgE and ykgF and ykgG)

38. Dimethyl sulfoxide reductase (Menaquinol 8) (periplasm)
   Dimethyl sulfoxide [periplasm] + Menaquinol 8 [cytosol] -> Dimethyl sulfide [periplasm] + H2O [periplasm] + Menaquinone 8 [cytosol]

39. NADH dehydrogenase (menaquinone-8 & 0 protons)
   H+ + Menaquinone 8 + NADH -> Menaquinol 8 + NAD+  (cytosol)
   Genes: ndh

40. NADH dehydrogenase (menaquinone-8 & 3 protons) (periplasm), EC 1.6.5.3
   4 H+ [cytosol] + Menaquinone 8 [cytosol] + NADH [cytosol] -> 3 H+ [periplasm] + Menaquinol 8 [cytosol] + NAD+ [cytosol]
   Genes: nuoN and nuoM and nuoL and nuoK and nuoJ and nuoI and nuoH and nuoG and nuoF and nuoE and nuoC and nuoB and nuoA

41. NADPH Quinone Reductase (Menaquinone-8)
   H+ + Menaquinone 8 + NADPH -> Menaquinol 8 + NADP+  (cytosol)
   Genes: mdaB

42. Glycerol-3-phosphate dehydrogenase (demethylmenaquinone-8), EC 1.1.99.5
   2-Demethylmenaquinone 8 + Glycerol 3-phosphate -> 2-Demethylmenaquinol 8 + Dihydroxyacetone phosphate  (cytosol)
   Genes: glpA and glpB and glpC

43. Trimethylamine N-oxide reductase (demethylmenaquinol 8) (periplasm)
   2-Demethylmenaquinol 8 [cytosol] + H+ [periplasm] + Trimethylamine N-oxide [periplasm] -> 2-Demethylmenaquinone 8 [cytosol] + H2O [periplasm] + Trimethylamine [periplasm]
   Genes: torC and torA

44. Hydrogenase (Demethylmenaquinone-8: 2 protons) (periplasm), EC 1.18.99.1
   2-Demethylmenaquinone 8 [cytosol] + Hydrogen [cytosol] + 2 H+ [cytosol] -> 2-Demethylmenaquinol 8 [cytosol] + 2 H+ [periplasm]
   Genes: (hyaA and hyaB and hyaC) or (hybC and hybB and hybA and hybO)

45. NADH dehydrogenase (demethylmenaquinone-8 & 3 protons) (periplasm), EC 1.6.5.3
   2-Demethylmenaquinone 8 [cytosol] + 4 H+ [cytosol] + NADH [cytosol] -> 2-Demethylmenaquinol 8 [cytosol] + 3 H+ [periplasm] + NAD+ [cytosol]
   Genes: nuoN and nuoM and nuoL and nuoK and nuoJ and nuoI and nuoH and nuoG and nuoF and nuoE and nuoC and nuoB and nuoA

46. NADH dehydrogenase (demethylmenaquinone-8 & 0 protons)
   2-Demethylmenaquinone 8 + H+ + NADH -> 2-Demethylmenaquinol 8 + NAD+  (cytosol)
   Genes: ndh

47. NADPH Quinone Reductase (2-Demethylmenaquinone-8)
   2-Demethylmenaquinone 8 + H+ + NADPH -> 2-Demethylmenaquinol 8 + NADP+  (cytosol)
   Genes: mdaB